Autophagy

Organism: Homo sapiens
Source: Reactome R-HSA-9612973; GO: autophagy (GO:0006914)

Autophagy is an intracellular degradation process that is triggered by cellular stresses. There are three primary types of autophagy - macroautophagy, chaperone-mediated autophagy (CMA) and late endosomal microautophagy. Despite being morphologically distinct, all three processes culminate in the delivery of cargo to the lysosome for degradation and recycling (Parzych KR et al, 2014). In macroautophagy a double membrane compartment sequesters the cargo and delivers it to the lysosome. Chaperones are used to deliver specific cargo proteins to the lysosome in CMA. In microautophagy invaginations of the endosomal membrane are used to capture cargo from the cytosol. Autophagy can target a wide range of entities ranging from bulk proteins and lipids to cell organelles and pathogens giving rise to several subclasses such as mitophagy, lipophagy, xenophagy, etc. (Shibutani ST 2014 et al).
Evidence (PubMed): 24296784, 23725295

Contains the pathways:
- Macroautophagy
- Chaperone Mediated Autophagy
- Late endosomal microautophagy

Genes (sub-pathways included) (140): AMBRA1, ARL13B, ATG10, ATG101, ATG12, ATG13, ATG14, ATG16L1, ATG16L2, ATG3, ATG4A, ATG4B, ATG4C, ATG4D, ATG5, ATG7, ATG9A, ATG9B, ATM, BECN1, CETN1, CFTR, CHMP2A, CHMP2B, CHMP3, CHMP4A, CHMP4B, CHMP4C, CHMP6, CHMP7, CSNK2A1, CSNK2A2, CSNK2B, DYNC1H1, DYNC1I1, DYNC1I2, DYNC1LI1, DYNC1LI2, DYNLL1, DYNLL2, EEF1A1, EPAS1, FUNDC1, GABARAP, GABARAPL1, GABARAPL2, GABARAPL3, GFAP, HBB, HDAC6, HSF1, HSP90AA1, HSP90AB1, HSPA8, IFT88, LAMP2, LAMTOR1, LAMTOR2, LAMTOR3, LAMTOR4, LAMTOR5, MAP1LC3A, MAP1LC3B, MAP1LC3C, MFN1, MFN2, MLST8, MTERF3, MTMR14, MTMR3, MTOR, MVB12A, MVB12B, NBR1, OPTN, PARK7, PCNT, PEX5, PGAM5, PIK3C3, PIK3R4, PINK1, PLIN2, PLIN3, PRKAA1, PRKAA2, PRKAB1, PRKAB2, PRKAG1, PRKAG2, PRKAG3, PRKN, RB1CC1, RHEB, RNASE1, RPS27A, RPTOR, RRAGA, RRAGB, RRAGC, RRAGD, SLC38A9, SQSTM1, SRC, TBK1, TOMM20, TOMM22, TOMM40, TOMM5, TOMM6, TOMM7, TOMM70, TSC1, TSC2, TSG101, UBA52, UBAP1, UBB, UBC, UBE2D2, UBE2D3, UBE2L3, UBE2N, UBE2V1, ULK1, USP30, UVRAG, VCP, VDAC1, VDAC2, VDAC3, VPS28, VPS37A, VPS37B, VPS37C, VPS37D, WDR45, WDR45B, WIPI1, WIPI2